A compound

Properties:
Formula: C16H19NO3
Exact mass: 273.1365
Mol weight: 273.327

The compound described above: Sanguinine
KEGG compound C12232

Cross-references:
PubChem: 14377
ChEBI: 32117
KNApSAcK: C00024436
NIKKAJI: J37.254D
